MLCK
Homo sapiens, iPTMnet

Substrates (phosphorylation sites) (3):
- MYL12A (myosin light chain 12A): S19 (UniProt); T18 (UniProt); PMID 11942626
- MYL12B (myosin light chain 12B): S20 (UniProt); T19 (UniProt); PMID 11942626
- MYL9 (myosin light chain 9): S20 (UniProt); T19 (UniProt); PMID 11942626
